Pentose phosphate pathway in Candidatus Midichloria mitochondrii
Subsystem of Lesiczka2024 - Genome-scale Metabolic Model Midichloria mitochondrii (BioModels MODEL2404170001), a genome-scale metabolic model of Candidatus Midichloria mitochondrii. It holds 2 reactions and 2 genes.
The model assigns no subsystems; reactions are grouped by the KEGG pathway of their KEGG reaction, so a group may be only a fragment of its pathway.

reaction | equation | compartment | EC | gene rule | PMID
Ribulose 5-phosphate 3-epimerase | D-Ribulose 5-phosphate <=> D-Xylulose 5-phosphate | cytosol | 5.1.3.1 | Ir9_Mm_01031 | -
Transaldolase | Glyceraldehyde 3-phosphate + Sedoheptulose 7-phosphate <=> D-Erythrose 4-phosphate + D-Fructose 6-phosphate | cytosol | 2.2.1.2 | Ir9_Mm_00005 | -

Genes: Ir9_Mm_01031, Ir9_Mm_00005